2-oxoisovalerate decarboxylation to isobutanoyl-CoA (MetaCyc pathway; reactions matched in BKMS-react)

- 3-methyl-2-oxobutanoate dehydrogenase (2-methylpropanoyl-transferring) (EC 1.2.4.4) [Homo sapiens BCKDHA, BCKDHB; Mus musculus Bckdha, Bckdhb; Arabidopsis thaliana At1g21400, At5g09300, BCDH BETA1, DIN4; Bacillus subtilis subsp. subtilis str. 168 bfmBAA, bfmBAB]: 3-methyl-2-oxobutanoate + [BCAA dehydrogenase E2 protein] N6-lipoyl-L-lysine + H+ = [apo BCAA dehydrogenase E2 protein] N6-S-[2-methylpropanoyl]dihydrolipoyl-L-lysine + CO2
   note: natural substrates, protein
   ids: MetaCyc 1.2.4.4-RXN
- dihydrolipoyllysine-residue (2-methylpropanoyl)transferase (EC 2.3.1.168) [Homo sapiens DBT; Mus musculus Dbt; Arabidopsis thaliana BCE2; Bacillus subtilis subsp. subtilis str. 168 bfmBB]: isobutanoyl-CoA + [apo BCAA dehydrogenase E2 protein] N6-dihydrolipoyl-L-lysine = [apo BCAA dehydrogenase E2 protein] N6-S-[2-methylpropanoyl]dihydrolipoyl-L-lysine + coenzyme A
   note: natural substrates, protein
   ids: MetaCyc 2.3.1.168-RXN
- dihydrolipoyl dehydrogenase (EC 1.8.1.4) [Homo sapiens DLD; Mus musculus Dld; Saccharomyces cerevisiae S288C LPD1; Escherichia coli K-12 lpdA; Arabidopsis thaliana LPD1, LPD2; Bacillus subtilis subsp. subtilis str. 168 pdhD, bfmBC, acoL]: [apo BCAA dehydrogenase E2 protein] N6-dihydrolipoyl-L-lysine + NAD+ = [BCAA dehydrogenase E2 protein] N6-lipoyl-L-lysine + NADH + H+
   note: A flavoprotein (FAD). A component of the multienzyme 2-oxo-acid dehydrogenase complexes. In the pyruvate dehydrogenase complex, it binds to the core of |FRAME: RXN0-1133 "EC 2.3.1.12, dihydrolipoyllysine-residue acetyltransferase"|, and catalyses oxidation of its dihydrolipoyl groups. It plays a similar role in the oxoglutarate and 3-methyl-2-oxobutanoate dehydrogenase complexes. Another substrate is the dihydrolipoyl group in the H-protein of the glycine-cleavage system (click here for diagram), in which it acts, together with |FRAME: GCVP-RXN "EC 1.4.4.2, glycine dehydrogenase (decarboxylating)"|, and |FRAME: GCVT-RXN "EC 2.1.2.10, aminomethyltransferase"|, to break down glycine. It can also use free dihydrolipoate, dihydrolipoamide or dihydrolipoyllysine as substrate. This enzyme was first shown to catalyse the oxidation of NADH by methylene blue; this activity was called diaphorase. The glycine cleavage system is composed of four components that only loosely associate: the P protein (|FRAME: GCVP-RXN "EC 1.4.4.2"|), the T protein (|FRAME: GCVT-RXN "EC 2.1.2.10"|), the L protein (|FRAME: 1.8.1.4-RXN "EC 1.8.1.4"|) and the lipoyl-bearing H protein |CITS: [15642479]|.; natural substrates, protein
   ids: MetaCyc RXN-7719
Gene names in square brackets are Swiss-Prot proteins with that EC number.